PRDM7: innate immunity interactions
Curated in InnateDB. Organism: Homo sapiens.

RORA physically associates with PRDM7 (physical association). two hybrid, PMID 15604093